# SOX6 (SRY-box transcription factor 6)

Organism: Homo sapiens
Source: CollecTRI
Content: signed transcription factor to target gene interactions collected from curated and text-mined resources

Activated targets (12):
- ACAN (aggrecan): ExTRI, NTNU curated; PMID 21262861
- BCL2L1 (BCL2 like 1): GEREDB; PMID 20711497
- CDKN1A (cyclin dependent kinase inhibitor 1A): TRRUST; PMID 21084391
- CEBPA (CCAAT enhancer binding protein alpha): SIGNOR; PMID 26893351
- COL2A1 (collagen type II alpha 1 chain): GEREDB, SIGNOR; PMID 10980415, 16465043, 20181744, 9755172
- COMP (cartilage oligomeric matrix protein): ExTRI, GEREDB, NTNU curated; PMID 17485346
- MATN1 (matrilin 1): ExTRI, NTNU curated; PMID 23860260
- MEST (mesoderm specific transcript): SIGNOR; PMID 26893351
- PPARG (peroxisome proliferator activated receptor gamma): SIGNOR; PMID 26893351
- PTHLH (parathyroid hormone like hormone): GEREDB; PMID 19759178
- RUNX2 (RUNX family transcription factor 2): Pavlidis2021; PMID 24692107
- TP53 (tumor protein p53): TRRUST; PMID 21084391

Repressed targets (11):
- CCNA2 (cyclin A2): TRRUST; PMID 21084391
- CCND1 (cyclin D1): ExTRI, GEREDB, NTNU curated, TRRUST; PMID 17412698, 21084391
- CDK4 (cyclin dependent kinase 4): TRRUST; PMID 21084391
- CTBP2 (C-terminal binding protein 2): TFactS; PMID 11504872
- CTNNB1 (catenin beta 1): TRRUST; PMID 21084391
- FGF3 (fibroblast growth factor 3): ExTRI, NTNU curated; PMID 11504872
- HBE1 (hemoglobin subunit epsilon 1): ExTRI, NTNU curated; PMID 16462943, 17309816
- HBG1 (hemoglobin subunit gamma 1): ExTRI, NTNU curated, SIGNOR; PMID 20395365
- HBG2 (hemoglobin subunit gamma 2): SIGNOR; PMID 20395365
- INS (insulin): ExTRI, NTNU curated; PMID 16148004
- MYH7 (myosin heavy chain 7): ExTRI, NTNU curated; PMID 17584907

Targets with no sign in the literature, counted as activated by default (1):
- SOCS3 (suppressor of cytokine signaling 3): ExTRI, NTNU curated; PMID 21263153
